Organism: Cereibacter sphaeroides (strain ATCC 17023 / DSM 158 / JCM 6121 / CCUG 31486 / LMG 2827 / NBRC 12203 / NCIMB 8253 / ATH 2.4.1.) (Rhodobacter sphaeroides)

Sub-pathway: L-glutamate 5-semialdehyde from L-glutamate
Step 1 of 2: Glutamate 5-kinase, gene proB (RHOS4_30380), UniProt Q3IXX8, EC 2.7.2.11
  L-glutamate + ATP = L-glutamyl 5-phosphate + ADP [RHEA:14877]
  Location: Cytoplasm
  Function: Catalyzes the transfer of a phosphate group to glutamate to form L-glutamate 5-phosphate.
  Evidence for the pathway: by sequence model
Step 2 of 2: Gamma-glutamyl phosphate reductase, gene proA (RHOS4_30390), UniProt Q3IXX7, EC 1.2.1.41
  L-glutamate 5-semialdehyde + phosphate + NADP(+) = L-glutamyl 5-phosphate + NADPH + H(+) [RHEA:19541]
  Location: Cytoplasm
  Function: Catalyzes the NADPH-dependent reduction of L-glutamate 5-phosphate into L-glutamate 5-semialdehyde and phosphate. The product spontaneously undergoes cyclization to form 1-pyrroline-5-carboxylate.
  Evidence for the pathway: by sequence model

Pathway: L-proline biosynthesis (amino-acid biosynthesis) in Cereibacter sphaeroides (strain ATCC 17023 / DSM 158 / JCM 6121 / CCUG 31486 / LMG 2827 / NBRC 12203 / NCIMB 8253 / ATH 2.4.1.) (Rhodobacter sphaeroides).
